Reaction: UDP-N-acetyl-alpha-D-glucosamine (MNXM1104529) + a (3R)-3-hydroxyhexadecanoyl-[acp] (MNXM1134726) = UDP-3-O-[(3R)-3-hydroxyhexanoyl]-N-acetyl-alpha-D-glucosamine (MNXM1132810) + a soluble [acyl-carrier protein] (MNXM740695)
Mass and charge balanced.

The same reaction in each source database:
- MetaCyc: UDP-N-acetyl-alpha-D-glucosamine + a (3R)-3-hydroxyhexadecanoyl-[acp] => UDP-3-O-[(3R)-3-hydroxyhexanoyl]-N-acetyl-alpha-D-glucosamine + a soluble [acyl-carrier protein]

Names: acyl-[acyl-carrier-protein]--UDP-N-acetylglucosamine O-acyltransferase
EC numbers: 2.3.1.129 (acyl-[acyl-carrier-protein]--UDP-N-acetylglucosamine O-acyltransferase)
Source identifiers: MetaCyc RXN-22246
MetaNetX MNXR193764
